Smad4 (SMAD family member 4)
Mus musculus, PhosphoSitePlus regulatory sites

Protein type: DNA-binding; Nuclear receptor co-regulator; Transcription, coactivator/corepressor
UniProt: P97471

Modified sites with a known effect (5):
- K113 sumoylation: KNELKHVkYCQYAFD | domain MH1 | process: neural plasticity; transcription, induced | note: induces spatial learning and memory | PMID 29183317
- K158 sumoylation: NAPSMLVkDEYVHDF | process: neural plasticity; transcription, induced | note: induces spatial learning and memory | PMID 29183317
- T276 phosphorylation: GSRTAPYtPNLPHHQ | function: intracellular localization | process: transcription, induced | PMID 12801888
- S342 phosphorylation: GETFKVPsSCPVVTV | domain MH2 | function: protein stabilization; molecular association, regulation; enzymatic activity, induced | process: apoptosis, induced; transcription, induced; signaling pathway regulation | note: increase MELK stability and activity;  regulate  ASK1/TGF-beta/p53 signaling pathways | PMID 29700281
- S367 phosphorylation: RFCLGQLsNVHRTEA | domain MH2 | function: intracellular localization | process: carcinogenesis, inhibited | PMID 35895826
